SynGO synapse annotation of Tfrc
Organism: Mus musculus
Type: Gene Ontology causal activity model
Rationale: Fig2A-B: Different synaptic protein expression in whole brain lysates and P2 fractions from both P20 WT and KO mice were analysed. AMPA receptor subunits GluR1 and GluR2 were both increased in whole brain lysates and in the P2 fraction of TFR KO mice brain versus WT littermates, accompanied by unchanged protein expression of GRIP, PICK1, α-CamKII, PSD95 and synaptophysin. The other excitatory glutamate receptor (NMDA receptor) expression level in TFR KO mice remained unchanged. Fig2C-F: In cultured low-density, TFR KO hippocampal neurons, immunofluorescence staining with anti-N-terminal GluR1 or GluR2 antibodies revealed an increase in surface GluR1 and GluR2 compared to WT neurons. Fig2G-H: Surface AMPA receptor in both WT and KO 14 div neurons by surface protein biotinylation method also showed that surface GluR1 and GluR2 were increased in TFR KO neurons compared to WT. Fig2I-J: To confirm this result in vivo, antibodies against GluR2 or GluR2/3/4 were used to label surface and intracellular AMPA receptor pools in mice hippocampus lysates by Bis (sulphosuccinimidyl) substrate (BS3) crosslinking assay. The normalized surface GluR2 and surface GluR2/3/4 intensity was dramatically increased in TFR KO hippocampus compared with that in WT littermates. Fig4A-B: GluR1 and GluR2 internalization efficiency in steady-status and activity-dependent conditions were examined in TFR KO and WT mice using the antibody feeding assay. 14 div cultured hippocampal neurons were incubated with an anti-GluR1 or anti-GluR2 N-terminal antibody followed by treatment with AMPA (100 μM) or NMDA (50 μM) and CNQX (50 μM) for 10 min to trigger AMPA receptor endocytosis. Internalization index was measured as the internal to surface AMPA receptor ratio. Fig4B-D: In non-stimulation cases, we observed no difference of GluR1 or GluR2 internalization index between WT and KO neurons. Upon stimulation with either AMPA or NMDA, KO neurons displayed a robust decrease in GluR1 and GluR2 internalization index compared to WT neurons, suggesting regulatory endocytosis of AMPA receptor is reduced in TFR KO neurons. Fig4F: Internalization efficiency was measured by quantifying internalized AMPA receptors. AMPA receptors were biotinylated following stimulation by NMDA, then protein biotinylation at the cell surface was quenched by salt wash and the biotinylated receptors left inside cells were used for calculation. Internalized GluR1 and GluR2 were significantly increased upon NMDA stimulation in WT neurons but not in KO neurons. Fig5 & Movie S3: To directly visualize activity-dependent AMPA receptor internalization with higher spatiotemporal resolution, pH-sensitive GFP variant super ecliptic pHluorin (SEP) fused at the N-terminal extracellular domain of GluR1 or GluR2 (SEP-GluR1, SEP-GluR2) was used as a fluorescent reporter in live imaging experiment. The reporter acts as an indicator of AMPA receptor distribution by fluorescing at pH 7.4 at the plasma membrane and becoming non-fluorescent in intracellular endosomes where the pH is less than 6.0. Both WT and KO neurons can internalize surface SEP-GluR1 and SEP-GluR2 upon NMDA stimulation and recycle receptors back to the cell surface during washout perfusion. However, a decreased maximum internalization amplitude and an increased half recycling time of SEP-GluR1 or SEP-GluR2 were observed in TFR KO neurons versus WT neurons suggesting that TFR is required for both AMPA receptor internalization and membrane re-insertion.. Experimental description: Generation of conditional TFR KO mice was obtained by crossing TFR flox/flox homozygous mice (from Nancy C. Andrews; PMID: 26324903 )with Nestin-cre mice (Jackson Lab, strain code_003771) antibody: TFR (mAb, Invitrogen) Genotype was determined by PCR with TFR (Forward 5'-CAGTAATCCCAGAGGAATCATTAG-3' and Reverse 5'-CTAAACCGGGTGTATGACAATG-3') primers. nucleotide BLAST of the latter confirms this is NM_001357298 gene=Tfrc

Annotated activities:
1. activity of Tfrc [cell fractionation, cell-based assay, confocal microscopy, immunodetection assay, knockout, qualitative western immunoblotting: PMID 26880306]
   part of: regulation of postsynaptic membrane neurotransmitter receptor levels (occurs in hippocampal formation) [PMID 26880306]

Gene products: Tfrc